Pathway figure: Insect Neuropeptide Bursicon Homodimers Induce Innate Immune and Stress Genes during Molting by Activating the NFKB Transcription Factor Relish
Paper: Insect Neuropeptide Bursicon Homodimers Induce Innate Immune and Stress Genes during Molting by Activating the NF-κB Transcription Factor Relish. Shiheng An, et al. PLoS One. 2012;7(3):e34510. PMC3314635, Figure 7

Caption: The model also shows the Imd pathway and the position of Relish. Once activated, Relish translocates into the nucleus, where it promotes transcription of genes encoding AMPs.
